Organism: Bacillus halodurans C-125
Source: RegPrecise 3
Regulator type: RNA regulatory element
Size: 1 genes in 1 operons
Method: comparative genomics reconstruction; positions are relative to the first gene's start codon

Regulated operons:
Operon ykoY
  Element: ACATAGCTTTTAAGG... at -225 (score 74.3)
  ykoY (BH2553): Membrane protein TerC, possibly involved in tellurium resistance

Regulon: yybP-ykoY regulon
Regulator family: RF00080
Regulog: yybP-ykoY - Bacillales
